# BioQ regulon

Organism: Mycobacterium abscessus ATCC 19977
Source: RegPrecise 3
Regulator type: Transcription factor
Regulation mode: repressor
Size: 6 genes in 3 operons
Method: comparative genomics reconstruction; positions are relative to the first gene's start codon

Regulated operons:
Operon bioQ
  Site: CCTGAACGGTGTTCAGG at -24 (score 6.2)
  bioQ (MAB_2685): Biotin repressor, TetR family
Operon bioF-bioD
  Site: CCTGAACACCGTTCAGG at -24 (score 6.2)
  bioF (MAB_2687c): 8-amino-7-oxononanoate synthase (EC 2.3.1.47)
  bioD (MAB_2686c): Dethiobiotin synthetase (EC 6.3.3.3)
Operon bioB-MAB_2683c-MAB_2682c
  Site: CCTGAACACCGTTCAGG at -54 (score 5.7)
  bioB (MAB_2684c): Biotin synthase (EC 2.8.1.6)
  MAB_2683c: hypothetical protein
  MAB_2682c: hypothetical protein Rv1591

Biological process: Biotin biosynthesis
Effector: Biotin
Regulator family: TetR
Regulator locus tag: MAB_2685
Regulog: BioQ - Mycobacteriaceae
